Dynemicin biosynthetic gene cluster (DoBISCUIT) (part 2 of 2)

Organism: Micromonospora chersina; strain ATCC 53710 (=NBRC 15963)

- dynA2 (Dynm_00360, EF552206 49551-50054, +): putative hydroxylase. 3.1 modification hydroxylation
  note: ORF25
  PMID 18328078: The biosynthetic genes encoding for the production of the dynemicin enediyne core in Micromonospora chersina ATCC53710. (FEMS Microbiol Lett. , 2008) Curator's comment: Dynemicin生合成遺伝子クラスターの報告。 dynA2 Putative hydroxylase genbank: orf25 homologyから機能推測している。maturation or fusionに関与すると推測されているが、機能解析はされていない。 Related Reference ACC Q9RN64 NITE Nogl_00150 PmId PMID 16650858: Crystal structures of SnoaL2 and AclR: two putative hydroxylases in the biosynthesis of aromatic polyketide antibiotics. (J Mol Biol. , 2006) PMID 11683270: The entire nogalamycin biosynthetic gene cluster of Streptomyces nogalater: characterization of a 20-kb DNA region and generation of hybrid structures. (Mol Genet Genomics. , 2001) PMID 22633406: SnoaW/SnoaL2: a different two-component monooxygenase. (Chem Biol. , 2012) PMID 22633415: Discovery of a two-component monooxygenase SnoaW/SnoaL2 involved in nogalamycin biosynthesis. (Chem Biol. , 2012) Curator's comment: Streptomyces nogalater_snoL SnoL [DoBISCUIT]C-1 hydroxylase_snoaL2 --- [PMID: 16650858] abstract SnoaL2 and AclRの構造解析。 gene transfer experimentsから、SnoaL2がpolyketide鎖のC-1 hydroxylationを触媒することが示唆されている。 たぶんこの記述は引用。 ↓元はこれ --- [PMID: 11683270] S. nogalater genomic DNA fragmentの配列解析と、異種性発現による産物解析。 nogalamycin生合成に関する20ORFsが明らかになった。 snoaL2: C1-hydroxylase aklavinoneを蓄積するS.galilaeus mutant H063で、snoaL2を発現すると、1-OH-aklavinoneを形成。 よってSnoaL2はnogalamycin aglycone合成におけるC-1 hydroxylationを担うと考えられる。 このC1-OH基にnogalamineが付着する。 --- [PMID: 22633415] Comment
- dynA3 (Dynm_00370, EF552206 51078-50182, -): putative oxidoreductase. 5.1 general function
  note: ORF26
  PMID 18328078: The biosynthetic genes encoding for the production of the dynemicin enediyne core in Micromonospora chersina ATCC53710. (FEMS Microbiol Lett. , 2008) Curator's comment: Dynemicin生合成遺伝子クラスターの報告。 dynA3 NmrA family protein genbank: orf26 homologyから機能推測している。maturation or fusionに関与すると推測されているが、機能解析はされていない。 Related Reference ACC Q8KU07 PmId Curator's comment: Xenophilus azovorans_azoB NAD(P)H azoreductase アゾ化合物である1-(4'-carboxyphenylazo)-2-naphthol(carboxy-Orange II)を唯一のC源として生育できる株からgene cloning。E.coliで発現、精製したタンパクはazoreductase活性あり。
- dynA4 (Dynm_00380, EF552206 52604-51075, -): putative tripeptidylaminopeptidase. 5.1 general function
  note: ORF27
  PMID 18328078: The biosynthetic genes encoding for the production of the dynemicin enediyne core in Micromonospora chersina ATCC53710. (FEMS Microbiol Lett. , 2008) Curator's comment: Dynemicin生合成遺伝子クラスターの報告。 dynA4 Putative peptidases and hydroxylases genbank: orf27 homologyから機能推測している。maturation or fusionに関与すると推測されているが、機能解析はされていない。 Related Reference ACC Q54410 PmId PMID 7487044: ( , ) Curator's comment: Streptomyces lividans_tap Tripeptidyl aminopeptidase(EC 3.4.14.-) Tripeptidylaminopeptidase precursor tripeptidyl aminopeptidase (Tap) geneを抽出、過剰発現させた結果、産物は分子量55000の分泌タンパク質で、主要なN末分解活性を有していた。 また、相同性やlipases、 esterases、acyl transferases等を考慮し、active siteはputative serine残基であるといっている。(このserine残基はorfH3で保存されていない。) primer extensionで転写開始点の同定も合わせて行なっている。 Tap活性を欠いたmutant株でも普通に生育し、胞子形成することができる。
- dynA5 (Dynm_00390, EF552206 53635-52523, -): hypothetical protein. 5.4 hypothetical protein
  note: ORF28
  PMID 18328078: The biosynthetic genes encoding for the production of the dynemicin enediyne core in Micromonospora chersina ATCC53710. (FEMS Microbiol Lett. , 2008) Curator's comment: Dynemicin生合成遺伝子クラスターの報告。 dynA5 Putative hydroxylase genbank: orf28 homologyから機能推測している。maturation or fusionに関与すると推測されているが、機能解析はされていない。
- orf19 (Dynm_00400, EF552206 54902-53691, -): putative cytochrome P450. 3.3 modification reduction
  note: ORF29; CalE10-like protein
  PMID 18328078: The biosynthetic genes encoding for the production of the dynemicin enediyne core in Micromonospora chersina ATCC53710. (FEMS Microbiol Lett. , 2008) Curator's comment: Dynemicin生合成遺伝子クラスターの報告。 orf19 Cytochrome P450 hydroxylase genbank: orf29 homologyから機能推測している。 機能解析はされていない。 クラスターに含まれる2つのputative cytochrome P450s(DynE10,Orf19)は、おそらくC8/C9 C-C bondとC2-N-C22 bridgeに関与すると推測している。 Related Reference ACC Q59523 PmId PMID 7808395: Characterization and expression of a P-450-like mycinamicin biosynthesis gene using a novel Micromonospora-Escherichia coli shuttle cosmid vector. (Mol Gen Genet. , 1994) Curator's comment: Micromonospora griseorubida_mycG P-450-like protein abstract 塩基配列と変異の解析から、single P-450-like proteinがhydroxylation and epoxidation 両方の反応を触媒すると示唆される。 ACC Q9KHJ7 NITE Enter_00180 PmId PMID 11137817: Cloning, sequencing and analysis of the enterocin biosynthesis gene cluster from the marine isolate 'Streptomyces maritimus': evidence for the derailment of an aromatic polyketide synthase. (Chem Biol. , 2000) PMID 17704772: Enzymatic total synthesis of enterocin polyketides. (Nat Chem Biol. , 2007) Curator's comment: Streptomyces maritimus_encR Putative p450 monooxygenase EncR [PMID: 11137817] enterocin と wailupemycinsの生合成をコードするgene clusterの同定。 EncR: Cytochrome P-450 hydroxylase monooxygenase inhibitorであるancymidol によって、S.maritimusでのenterocin産生は減り、5-deoxyenterocinが蓄積する。 EncRをクローニング、maltose-binding-protein(MBP) affinity tagを付けて精製。反応産物のLC-MS解析から、MBP-EncRは 5-deoxyente
- dynE10 (Dynm_00410, EF552206 56147-54945, -): putative cytochrome P450. 3.3 modification reduction
  note: ORF30
  PMID 18328078: The biosynthetic genes encoding for the production of the dynemicin enediyne core in Micromonospora chersina ATCC53710. (FEMS Microbiol Lett. , 2008) Curator's comment: Dynemicin生合成遺伝子クラスターの報告。 dynE10 Cytochrome P450 hydroxylase genbank: orf30 homologyから機能推測している。 機能解析はされていない。 クラスターに含まれる2つのputative cytochrome P450s(DynE10,Orf19)は、おそらくC8/C9 C-C bondとC2-N-C22 bridgeに関与すると推測している。 Related Reference ACC Q59523 PmId PMID 7808395: Characterization and expression of a P-450-like mycinamicin biosynthesis gene using a novel Micromonospora-Escherichia coli shuttle cosmid vector. (Mol Gen Genet. , 1994) Curator's comment: Micromonospora griseorubida P-450-like protein [PMID:7808395]abstract 塩基配列と変異の解析から、single P-450-like proteinがhydroxylation and epoxidation 両方の反応を触媒すると示唆される。 ACC Q54302 NITE Rapam_00170 PmId PMID 11372782: Deletion of rapQONML from the rapamycin gene cluster of Streptomyces hygroscopicus gives production of the 16-O-desmethyl-27-desmethoxy analog. (J Antibiot (Tokyo). , 2001) PMID 16990929: Rapamycin biosynthesis: Elucidation of gene product function. (Org Biomol Chem. , 2006) Curator's comment: Streptomyces hygroscopicus_rapN Cytochrome P450 [PMID:11372782] rapQONMLのdeletion mutantはpipecolateを添加すると、rapamycinの代わりにanalog 16-O-desmethyl-27-desmethoxyrapamycinを産生した。これは、rapNによってコードされるP450 hydroxylaseがC-27に特異的で、rapQとrapM によってコードされるO-methyltransferasesがC-16 and C-27でのhydroxyl基をメチル化することを示す。 -- [PMID:16990929] rapKIJMNOQL deletion mutant S.hygroscopicus MG2-10の相補実験
- orf20 (Dynm_00420, EF552206 56723-56283, -): hypothetical protein. 5.4 hypothetical protein
  note: ORF31
  PMID 18328078: The biosynthetic genes encoding for the production of the dynemicin enediyne core in Micromonospora chersina ATCC53710. (FEMS Microbiol Lett. , 2008) Curator's comment: Dynemicin生合成遺伝子クラスターの報告。 orf20 Unknown protein 機能解析はされていない。
- dynR8 (Dynm_00430, EF552206 57064-56720, -): putative ArsR family transcriptional regulator. 4.1 transcriptional regulator
  note: ORF32; ArsR family
  PMID 18328078: The biosynthetic genes encoding for the production of the dynemicin enediyne core in Micromonospora chersina ATCC53710. (FEMS Microbiol Lett. , 2008) Curator's comment: Dynemicin生合成遺伝子クラスターの報告。 dynR8 Putative transcriptional regulator 機能解析はされていない。 Related Reference ACC Q6PPB8 PmId Curator's comment: Streptomyces griseus Putative transcription regulator sgtR2 sgtR1,sgtR2の機能解析 three ORFs on the opposite strand were named ORF2 (SgtR1), ORF3 (SgtR2), and ORF4 (GenBankAccession No. AAS92596). Nucleotide sequence:GenBank Accession No. AY588948. sgtR2 は、(ArsR)-type helix-helix (HTH) domainを持つputative transcriptional regulatorと推測。クローニングし、トリプシン活性や転写解析を調べている。S. lividansにおけるsprTの発現データと、total RNA解析はSgtR1 or SgtR2がsprTの過剰発現を引き起こすtranscriptional regulatorであると推測された。sgtR1 and sgtR2 genesはAdpAに依存しない事から、AdpA regulonのメンバーではないと推定している。 Family/Domain FD IPR001845 Curator's comment: [IPR001845] HTH ArsR-type DNA-binding domain (Domain)
- dynE14 (Dynm_00440, EF552206 57439-57068, -): hypothetical protein. 5.4 hypothetical protein
  note: ORF33
  PMID 18328078: The biosynthetic genes encoding for the production of the dynemicin enediyne core in Micromonospora chersina ATCC53710. (FEMS Microbiol Lett. , 2008) Curator's comment: Dynemicin生合成遺伝子クラスターの報告。 dynE14 Putative glyoxalase/dioxygenase 機能解析はされていない。 DynE11(Dynm_00110), DynE14(Dynm_00440), DynE15(Dynm_00470)はglyoxalase/bleomycin resistance protein/dioxygenase superfamilyでみつかる保存されたドメインを共通で含むと記述あり。
- dynT8 (Dynm_00450, EF552206 58391-57582, -): putative drug resistance ABC transporter permease protein. 4.3 transport
  note: ORF34
  PMID 18328078: The biosynthetic genes encoding for the production of the dynemicin enediyne core in Micromonospora chersina ATCC53710. (FEMS Microbiol Lett. , 2008) Curator's comment: Dynemicin生合成遺伝子クラスターの報告。 dynT8 Putative ABC transporter 機能解析はされていない。 Related Reference ACC Q53717 PmId PMID 8326867: Streptomyces antibioticus contains at least three oleandomycin-resistance determinants, one of which shows similarity with proteins of the ABC-transporter superfamily. (Mol Microbiol. , 1993) Curator's comment: Streptomyces antibioticus_oleC-ORF5 Membrane protein S. antibioticsでoleandomycinに抵抗性を示す遺伝子を単離。 OleC plasmidでクローニングされたORFが5つあり、 Orf4 (NBD), Orf5(TMD)がABC transorterとして働いているのではないかと推論。 Orf5(TMD)については後にTopologyの解析もしてABC transporterのPermeaseであるといっている。 ACC P32011 NITE Adria_00140 PmId PMID 1924314: A bacterial analog of the mdr gene of mammalian tumor cells is present in Streptomyces peucetius, the producer of daunorubicin and doxorubicin. (Proc Natl Acad Sci U S A. , 1991) PMID 9006006: Expression and characterization of DrrA and DrrB proteins of Streptomyces peucetius in Escherichia coli: DrrA is an ATP binding protein. (J Bacteriol. , 1997) PMID 15709779: Biochemical characterization of domains in the membrane subunit DrrB that interact with the ABC subunit DrrA: identification of a conserved motif. (Biochemistry. , 2005) PMID 19063901: Translational coupling controls expression and function of the DrrAB drug efflux pump. (J Mol Biol. , 2009) PMID 20158521: Daunorubicin efflux
- dynT5 (Dynm_00460, EF552206 59389-58388, -): putative drug resistance ABC transporter ATP-binding protein. 4.3 transport
  note: putative ABC transporter ATP-binding protein; daunorubicin resistance ABC transporter ATPase subunit; similar to CalT5 protein in GenBank Accession Number AAM70341
  PMID 18328078: The biosynthetic genes encoding for the production of the dynemicin enediyne core in Micromonospora chersina ATCC53710. (FEMS Microbiol Lett. , 2008) Curator's comment: Dynemicin生合成遺伝子クラスターの報告。 dynT5 Transporter ATP-ATPase subunit genbank: なし 機能解析はされていない。 Related Reference ACC P32010 NITE Adria_00130 PmId PMID 1924314: A bacterial analog of the mdr gene of mammalian tumor cells is present in Streptomyces peucetius, the producer of daunorubicin and doxorubicin. (Proc Natl Acad Sci U S A. , 1991) PMID 9006006: Expression and characterization of DrrA and DrrB proteins of Streptomyces peucetius in Escherichia coli: DrrA is an ATP binding protein. (J Bacteriol. , 1997) PMID 15709779: Biochemical characterization of domains in the membrane subunit DrrB that interact with the ABC subunit DrrA: identification of a conserved motif. (Biochemistry. , 2005) PMID 19063901: Translational coupling controls expression and function of the DrrAB drug efflux pump. (J Mol Biol. , 2009) PMID 20158521: Daunorubicin efflux in Streptomyces peucetius modulates biosynthesis by feedback regulation. (FEMS Microbiol Lett. , 2010) PMID 25721665: Characterization of a novel domain 'GATE' in the ABC protein DrrA and its role in drug efflux by the DrrAB complex. (Biochem Biophys Res Commun. , 2015) Curator's comment: Streptomyces peucetius_drrA Daunorubicin/doxorubicin resistance ATP-binding protein drrA [PMID: 1924314] DrrAは排出ABC transporterのATP結合タンパク質。Mg2+依存的にATP (or GTP) を結合。 doxorubicin or
- dynE15 (Dynm_00470, EF552206 59884-59513, -): hypothetical protein. 5.4 hypothetical protein
  note: ORF35
  PMID 18328078: The biosynthetic genes encoding for the production of the dynemicin enediyne core in Micromonospora chersina ATCC53710. (FEMS Microbiol Lett. , 2008) Curator's comment: Dynemicin生合成遺伝子クラスターの報告。 dynE15 Putative glyoxalase/dioxygenase 機能解析はされていない。 DynE11(Dynm_00110), DynE14(Dynm_00440), DynE15(Dynm_00470)はglyoxalase/bleomycin resistance protein/dioxygenase superfamilyでみつかる保存されたドメインを共通で含むと記述あり。
- orf21 (Dynm_00480, EF552206 62271-59911, -): putative oxidoreductase molybdopterin-binding subunit. 5.1 general function
  note: ORF36-1
  PMID 18328078: The biosynthetic genes encoding for the production of the dynemicin enediyne core in Micromonospora chersina ATCC53710. (FEMS Microbiol Lett. , 2008) Curator's comment: Dynemicin生合成遺伝子クラスターの報告。 orf21 Molybdenum-containing oxidoreductase-large subuit, molybdopterin binding subunit Genbank orf36-1 prokaryotic molybdenum containing hydroxylasesと相同性示すと明記。 orf21 :large subunit orf22 :small subunit orf23 :medium subunit 機能解析はされていない。 Related Reference ACC P72224 PmId PMID 8798497: ( , ) Curator's comment: Pseudomonas putida_qorL Quinoline 2-oxidoreductase Quinoline 2-oxidoreductase(qorS) large, medium, small3つのsubunitで構成されるoxidoreductaseで、それぞれqorL, qorM, qorSにコードされている。quinoline degradation活性を確認している。 ACC Q59129 PmId PMID 7815950: ( , ) Curator's comment: Arthrobacter nicotinovorans_ndhC Nicotine dehydrogenase Arthrobacter nicotinovoransのpAO1 plasmidからnitotine dehydrogenase (NDH) 遺伝子をクローニングしてシークエンス。さらに近傍にある6-hydroxy-L-niotine oxidase (6-HLNO)もクローニングしてシークエンス。NDHは3つのサブユニットから成ることを明らかにしている。NDH, 6-HINOの発現は培地へのニコチンとモリブデンの添加によって誘導されることを明らかにしている。タングステンの添加は発現には影響を与えないが、酵素活性が低下する。細胞中では可溶性蛋白質または膜結合型で存在し、タングステンの添加によって膜結合型が増えるとのこと。 ACC P19913 PmId Curator's comment: Pseudomonas carboxydoflava_cutL Carbon monoxide dehydrogenase large chain [PMID:10482497] Carbon monoxide dehydrogenases (CODH) に関する文献。 CO-DH をコードするcutM-cutS-cutLと並ぶ3つの遺伝子を同定した文献。また、Primer extension 解析によって転写開始点を決定している。 [PMID:10966817] CODHについてX線結晶構造解析を行った文献。 [PMID:11076018] CODHに関する総説。
- orf22 (Dynm_00490, EF552206 62762-62268, -): putative oxidoreductase iron-sulfur binding subunit. 5.1 general function
  note: ORF36-2
  PMID 18328078: The biosynthetic genes encoding for the production of the dynemicin enediyne core in Micromonospora chersina ATCC53710. (FEMS Microbiol Lett. , 2008) Curator's comment: Dynemicin生合成遺伝子クラスターの報告。 orf22 Molybdenum-containing oxidoreductase-small subunit, (2Fe-2S)-binding subunit Genbank orf36-2 prokaryotic molybdenum containing hydroxylasesと相同性示すと明記。 orf21 :large subunit orf22 :small subunit orf23 :medium subunit 機能解析はされていない。 Related Reference ACC P19921 PmId PMID 7721710: ( , ) Curator's comment: Oligotropha carboxidovorans_coxS Carbon monoxide dehydrogenase small chain [PMID:7721710] coxMSL,orf4のシーケンス解析と転写解析。 carbon-monoxide dehydrogenaseはcoxLMSの三量体2個から成り、次の反応を触媒する。 CO + H2O → CO2 + 2e- + 2H+ Lサブユニットは88.7kDaであり、Mo cofactorを持つ。 [PMID:10430865] coxS結晶構造解析 ACC P72223 PmId PMID 8798497: ( , ) Curator's comment: Pseudomonas putida_ qorS Quinoline 2-oxidoreductase Quinoline 2-oxidoreductase、qorS large, medium, small3つのsubunitで構成されるoxidoreductaseで、それぞれqorL, qorM, qorSにコードされている。実験で、quinoline degradation活性を確認。 このアミノ酸配列はこの2つと相同性が高いことも判明。 prokaryotic molybdenum containing hydroxylases eukaryotic xanthine dehydrogenases ACC P19915 PmId Curator's comment: Hydrogenophaga pseudoflava_cutS Carbon monoxide dehydrogenase small chain EC 1.2.99.2 特徴付け、結晶構造解析がされている。Carbon monoxide dehydrogenases (CO-DH) はmolybdopterin flavin adenine dinucleotide (FAD), two different iron-sulfur clustersを含む3つのサブユニット(cutM-cutS-cutL)から構成されており、carboxydobacteriaの二酸化炭素への COの酸化に反応する酵素。 [PMID:11076018] CO-D
- orf23 (Dynm_00500, EF552206 63656-62778, -): putative oxidoreductase FAD-binding subunit. 5.1 general function
  note: ORF36-3
  PMID 18328078: The biosynthetic genes encoding for the production of the dynemicin enediyne core in Micromonospora chersina ATCC53710. (FEMS Microbiol Lett. , 2008) Curator's comment: Dynemicin生合成遺伝子クラスターの報告。 orf23 Molybdenum-containing oxidoreductase-medium subunit, FAD-binding subunit Genbank : orf36-3 orf23欠損株は、dynemicin Aのshunt化合物が検出出来たことより必須遺伝子であるとしている。 prokaryotic molybdenum containing hydroxylasesと相同性示すと明記。 orf21 :large subunit orf22 :small subunit orf23 :medium subunit 機能解析はされていない。 Related Reference ACC O87681 PmId PMID 11514508: Gene cluster on pAO1 of Arthrobacter nicotinovorans involved in degradation of the plant alkaloid nicotine: cloning, purification, and characterization of 2,6-dihydroxypyridine 3-hydroxylase. (J Bacteriol. , 2001) Curator's comment: Arthrobacter nicotinovorans_kdhM KdhM molybdopterin cofactor (MoCo)-, flavin adenine dinucleotide (FAD)-, and [Fe-S] cluster-をそれぞれ含む蛋白質をコードする3つの遺伝子からなることを見出しており、ニコチン分解の3rd stepに関与すると述べている。6-hydroxypseudooxynicotine (ketone) dehydrogenase (KDH) 遺伝子群をクローニングしてシークエンス。 ACC P19914 PmId Curator's comment: Hydrogenophaga pseudoflava_cutM Carbon monoxide dehydrogenase medium chain Carbon monoxide dehydrogenases (CODH)をコードするcutM, cutS, cutLで構成される3つの遺伝子を同定。酵素精製時に活性を確認している。 Fluorometric analysisから、このCO-DHのlarge、medium subunitはmolybdoprotein とFAD cofactorに結合し、また、この酵素のiron-sulfur centerはsmall subunitにあるということをが判明。 ACC P19920 PmId PMID 7721710: ( , ) Curator's comment: Oligotropha carboxidovorans_coxM Carbon monoxide dehydrogenas
- dynO6 (Dynm_00510, EF552206 64731-63682, -): putative O-methyltransferase. 3.2 modification methylation; EC 2.1.1.-
  note: O-methyltransferase
  PMID 18328078: The biosynthetic genes encoding for the production of the dynemicin enediyne core in Micromonospora chersina ATCC53710. (FEMS Microbiol Lett. , 2008) Curator's comment: Dynemicin生合成遺伝子クラスターの報告。 dynO6 O-methyltransferase 機能解析はされていない。 calicheamicin生合成遺伝子CalO6と相同性を示すことから、dynemicin C6 O-methyltransferaseであると推測している。 Related Reference ACC Q8KND2 NITE Calm_00650 PmId PMID 21358050: Structural characterization of CalO1: a putative orsellinic acid methyltransferase in the calicheamicin-biosynthetic pathway. (Acta Crystallogr D Biol Crystallogr. , 2011) Curator's comment: Micromonospora echinospora_calO6 CalO6 CalO6はin vitroでN-acetyl cysteaminyl orsellinic acid(SNAc-orsellinic acid)のC2 OHの効率的なメチル化を証明した。(S. Singh & J. S. Thorson, unpublished work)。 ACC Q9X5T6 NITE Mito_00450* PmId Curator's comment: Streptomyces lavendulae MmcR_mmcR Mitomycin C生合成遺伝子 [PMID:10099135] mmcR欠損株はmitomycin C生合成能がないため必須遺伝子だとしている。MitM,MitN,MitRでSAM-dependent methyltransferaseの保存モチーフを確認した。相同性より機能付けしている。 [PMID:17461583] mmcRをcloning、過剰発現株作製によりin vitroでC9beta- and C9alpha-configured 7-hydroxymitomycins両方の7-O-methyl化を触媒することを証明した。
- dynT9 (Dynm_00520, EF552206 65890-64871, -): hypothetical protein. 5.4 hypothetical protein
  note: ORF37
  PMID 18328078: The biosynthetic genes encoding for the production of the dynemicin enediyne core in Micromonospora chersina ATCC53710. (FEMS Microbiol Lett. , 2008) Curator's comment: Dynemicin生合成遺伝子クラスターの報告。 dynT9 Transmembrane transport protein genbank: orf37 機能解析はされていない。
- dynT10 (Dynm_00530, EF552206 66804-65887, -): putative ABC transporter ATP-binding protein. 4.3 transport
  note: ORF38
  PMID 18328078: The biosynthetic genes encoding for the production of the dynemicin enediyne core in Micromonospora chersina ATCC53710. (FEMS Microbiol Lett. , 2008) Curator's comment: Dynemicin生合成遺伝子クラスターの報告。 dynT10 ABC transporter ATP-binding protein genbank: orf38 機能解析はされていない。 Family/Domain FD IPR003593, IPR003439 Curator's comment: [IPR003593] AAA+ ATPase domain (Domain) [IPR003439] ABC transporter-like (Domain)
- dynT11 (Dynm_00540, EF552206 67972-66977, -): hypothetical protein. 5.4 hypothetical protein
  note: ORF39
  PMID 18328078: The biosynthetic genes encoding for the production of the dynemicin enediyne core in Micromonospora chersina ATCC53710. (FEMS Microbiol Lett. , 2008) Curator's comment: Dynemicin生合成遺伝子クラスターの報告。 dynT11 Transmembrane transport protein genbank: orf39 機能解析はされていない。
- dynR10 (Dynm_00550, EF552206 68128-68697, +): hypothetical protein. 5.4 hypothetical protein
  note: ORF40
  PMID 18328078: The biosynthetic genes encoding for the production of the dynemicin enediyne core in Micromonospora chersina ATCC53710. (FEMS Microbiol Lett. , 2008) Curator's comment: Dynemicin生合成遺伝子クラスターの報告。 dynR10 Two-component system sensor kinase 機能解析はされていない。
- Dynm_00560 (EF552206 68795-69451, +): hypothetical protein. 5.4 hypothetical protein
  note: ORF41
  PMID 18328078: The biosynthetic genes encoding for the production of the dynemicin enediyne core in Micromonospora chersina ATCC53710. (FEMS Microbiol Lett. , 2008) Curator's comment: Dynemicin生合成遺伝子クラスターの報告。 orf24 Unknown protein 機能解析はされていない。
- Dynm_00570 (EF552206 69668-70093, +): hypothetical protein. 5.4 hypothetical protein
  note: ORF42
  PMID 18328078: The biosynthetic genes encoding for the production of the dynemicin enediyne core in Micromonospora chersina ATCC53710. (FEMS Microbiol Lett. , 2008) Curator's comment: Dynemicin生合成遺伝子クラスターの報告。 orf25 Unknown protein genbank: orf42 機能解析はされていない。
- Dynm_00580 (EF552206 70161-70586, +): hypothetical protein. 5.4 hypothetical protein
  note: ORF43
  PMID 18328078: The biosynthetic genes encoding for the production of the dynemicin enediyne core in Micromonospora chersina ATCC53710. (FEMS Microbiol Lett. , 2008) Curator's comment: Dynemicin生合成遺伝子クラスターの報告。 orf26 Unknown protein genbank: orf43 機能解析はされていない。
- orf27 (Dynm_00590, EF552206 74911-71495, -): putative restriction-modification system restriction subunit putative restriction enzyme R protein. 5.1 general function

PKS Type: TypeI iterative
Starter Unit: acetyl-CoA
Chain Length: 8
Sugar Unit: none
Classification: Enediyne
Activity: Antibiotic, Antitumor
Composition: A: C30H19NO9, Dynemicin

References
A genomics-guided approach for discovering and expressing cryptic metabolic pathways. Zazopoulos E, Huang K, Staffa A, Liu W, Bachmann BO, Nonaka K, Ahlert J, Thorson JS, Shen B, Farnet CM. Nat Biotechnol. 21 (2003) 187-90, PMID 12536216
The biosynthetic genes encoding for the production of the dynemicin enediyne core in Micromonospora chersina ATCC53710. Gao Q, Thorson JS. FEMS Microbiol Lett. 282 (2008) 105-14, PMID 18328078
Induced-fit upon ligand binding revealed by crystal structures of the hot-dog fold thioesterase in dynemicin biosynthesis. Liew CW, Sharff A, Kotaka M, Kong R, Sun H, Qureshi I, Bricogne G, Liang ZX, Lescar J. J Mol Biol. 404 (2010) 291-306, PMID 20888341
Crystal structure of the acyltransferase domain of the iterative polyketide synthase in enediyne biosynthesis. Liew CW, Nilsson M, Chen MW, Sun H, Cornvik T, Liang ZX, Lescar J. J Biol Chem. 287 (2012) 23203-15, PMID 22589546
Enediyne polyketide synthases stereoselectively reduce the beta-ketoacyl intermediates to beta-D-hydroxyacyl intermediates in enediyne core biosynthesis. Ge HM, Huang T, Rudolf JD, Lohman JR, Huang SX, Guo X, Shen B. Org Lett. 16 (2014) 3958-61, PMID 25019332